Diagram demonstrating the unfolded protein response pathway and downstream chaperone proteins
Protein profiling of osteosarcoma tissue and soft callus unveils activation of the unfolded protein response pathway. Parunya Chaiyawat, et al. Int J Oncol. 2019 May;54(5):1704-1718. PMC6438438, Figure 8

Diagram demonstrating the unfolded protein response pathway and downstream chaperone proteins. Upwards-pointing arrows next to protein names indicate upregulated proteins in osteosarcoma. ER, endoplasmic reticulum; GRP78, 78 kDa glucose-related protein; P, phosphorylated; PERK, PRKR-like ER kinase; ATF, activating transcription factor; IRE, inositol-requiring enzyme; CHOP, C/EBP homologous protein; XBP1, X-box binding protein 1; GRP94, endoplasmin; CALR, calreticulin; LMNA, lamin A/C.

Candidate Homo sapiens genes, from OCR of the figure and alias matching: XBP1, EIF2A, ATF4
